Metabolic network of the central cytosolic and mitochondrial metabolism of S
Characterization of the metabolic shift between oxidative and fermentative growth in Saccharomyces cerevisiae by comparative 13C flux analysis. Oliver Frick, et al. Microb Cell Fact. 2005;4:30-30. PMC1291395, F1

Metabolic network of the central cytosolic and mitochondrial metabolism of S. cerevisiae investigated in the present work. The network comprises glycolysis, pentose phosphate pathway, anaplerotic carboxylation, fermentative pathways, inter-compartmental transport of acetyl-CoA, pyruvate, and oxaloacetate, respectively, TCA cycle, malic enzyme and anabolic reactions from intermediary metabolites into anabolism.
